# Phosphatidate cytidylyltransferase 1 (CDS1, UniProt Q92903)

Organism: Homo sapiens
Cofactors: Magnesium
EC: 2.7.7.41

## Function
Provides CDP-diacylglycerol an important precursor for the synthesis of phosphatidylinositol (PtdIns), phosphatidylglycerol, and cardiolipin. Overexpression may amplify cellular signaling responses from cytokines. May also play an important role in the signal transduction mechanism of retina and neural cells.

## Reactions catalysed
PA(16:0/16:0) => CDP-DG(16:0/16:0)